Text mining of the figure suggests these Homo sapiens genes: TNF, CS, WNT4, DVL2, STAT3, SMAD2, SMAD3, SMAD7, TIMP1, GSK3B, MMP2, COL1A1, COL3A1, SMAD4, CTNNB1

Caption: Downstream signaling in regard to the promotion of liver fibrosis by CS. The solid arrows represent ‘facilitation’, the dashed arrows in different colors represent ‘transport’, and the solid ‘T’ lines represent ‘inhibition’. (A) Nicotine promotes cholangiocyte proliferation. CS activates macrophages, generates ROS and inflammatory molecules to transform inactive HSCs into active MFBs. Additionally, the CS/MAPK/AP-1 signaling pathway in hepatic epithelial cells can promote EMT, which is a potential source of MFB. (B) CS-induced signaling pathway in HSCs. CS can trigger various downstream signaling pathways to activate collagen production, promote HSC proliferation and survival, and stimulate the recruitment of MDMs to continuously induce liver fibrosis. Abbreviations: CS: cigarette smoke; KC: Kupffer cell; MDM: monocyte-derived macrophages; MCP-1: monocyte chemoattractant protein-1; HSC: hepatic satellite cell; MFB: myofibroblasts, ROS: reactive oxygen species; TGF-β: transforming growth factor-β; TNF-α: tumor necrosis factor-α; IL-1β: interleukin-1β; IL-6: interleukin-6; EMT: epithelial–mesenchymal transition; AP-1: activator protein-1; TβRI: TGF-β type I receptor; TβRII: TGF-β type II receptor; nAChR: neuronal nicotinic acetylcholine receptor; DVL-2: disheveled 2; STAT-3: signal transducer and activator of transcription 3; TIMP-1: metalloproteinase-1; MMP: matrix metalloproteinase; Fli-1: friend leukemia virus integration-1; α-SMA: α-smooth muscle actin; Col1A1: collagen type I α1 chain; Col3A1: collagen type III α1 chain; GSK-3β: glycogen synthase kinase-3β; PI3K: phosphatidylinositol-3-kinase; PKC: protein kinase C. (This figure was created with biorender.com, accessed on 3 February 2025)
Paper: Cigarette Smoke Contributes to the Progression of MASLD: From the Molecular Mechanisms to Therapy. Jiatong Xu, et al. Cells. 2025 Feb;14(3). PMC11816580, F3
Pathway figure: Downstream signaling in regard to the promotion of liver fibrosis by CS
